Annexin A regulates regulated cell death patterns such as autophagy, ferroptosis, and pyroptosis
Annexin A: Cell Death, Inflammation, and Translational Medicine. Zibing Qian, et al. J Inflamm Res. 2025;18(NA). PMC12042829, F1

Annexin A regulates regulated cell death patterns such as autophagy, ferroptosis, and pyroptosis. Annexin A1 activates the PI3K/AKT signaling pathway, leading to inhibition of autophagy. Annexin A2 regulates autophagy flow by blocking AMP-activated protein kinase (AMPK)/mechanistic target of rapamycin (mTOR) pathways. Annexin A5 and A6 play a role in the fusion of autophagosomes with lysosomes. Knockdown Annexin A10 inhibits autophagy mediated TFRC degradation induced ferroptosis. p-STAT3 promotes Annexin A2 expression at the transcriptional level, thereby activating caspase-1 to mediate pyroptosis. Annexin A2 promotes NLRP3 inflammasome activation through Atg5-dependent autophagy, ultimately leading to pyroptosis. Annexin A7 decreases autophagy-induced NLRP3 inflammasome-mediated pyroptosis in epithelial cells. Annexin A3 can inhibit pyroptosis via the NLRC4/AIM2 axis

Possible Homo sapiens genes, matched automatically to the figure's text: TFRC, HMGB1, ATG5, MTOR, STAT3, NLRC4, AIM2, NLRP3, GSDMD
